A tailoring enzyme of natural product biosynthesis.

Organism: Saccharopolyspora erythraea NRRL 2338
Cluster: erythromycin A, erythromycin B, erythromycin C, erythromycin D (MIBiG BGC0000055)
Cofactors: Heme, Fe

Reaction 1: hydroxylation. C-12 hydroxylation of erythromycin B to form erythromycin A
  CCC1OC(=O)[C@H](C)[C@@H](OC2C[C@](C)(OC)[C@H](O)[C@@H](C)O2)[C@@H](C)[C@H](OC2O[C@@H](C)C[C@@H](N(C)C)[C@@H]2O)[C@@](C)(O)C[C@H](C)C(=O)[C@H](C)[C@H](O)[C@@H]1C => CCC1OC(=O)[C@H](C)[C@@H](OC2C[C@](C)(OC)[C@H](O)[C@@H](C)O2)[C@@H](C)[C@H](OC2O[C@@H](C)C[C@@H](N(C)C)[C@@H]2O)[C@@](C)(O)C[C@H](C)C(=O)[C@H](C)[C@H](O)[C@]1(C)O
  reaction SMARTS: [#6:1]-[#6:2]\[#6:3]1-[#8:18]-[#6:16](=[#8:17])-[#6:15](/[#6:19])-[#6:14](\[#8:20]/[#6:21]2-[#8:26]-[#6:25](\[#6:27])-[#6:24](/[#8:28])-[#6:23](-[#8:30]-[#6:31])(\[#6:29])-[#6:22]-2)-[#6:13](/[#6:32])-[#6:12](\[#8:33]/[#6:34]2-[#8:39]-[#6:38](/[#6:40])-[#6:37]-[#6:36](/[#7:41](-[#6:43])-[#6:42])-[#6:35]-2\[#8:44])-[#6:11](-[#8:46])(\[#6:45])-[#6:10]-[#6:9](\[#6:47])-[#6:7](=[#8:8])-[#6:6](\[#6:48])-[#6:5](\[#8:49])-[#6:4]-1/[#6:50]>>[#6:1]-[#6:2]/[#6:3]1-[#6:4](-[#6:50])(\[#8])-[#6:5](/[#8:49])-[#6:6](\[#6:48])-[#6:7](=[#8:8])-[#6:9](/[#6:47])-[#6:10]-[#6:11](/[#6:45])(-[#8:46])-[#6:12](/[#8:33]\[#6:34]2-[#6:35](/[#8:44])-[#6:36](\[#7:41](-[#6:42])-[#6:43])-[#6:37]-[#6:38](\[#6:40])-[#8:39]-2)-[#6:13](\[#6:32])-[#6:14](\[#8:20]\[#6:21]2-[#6:22]-[#6:23](/[#6:29])(-[#8:30]-[#6:31])-[#6:24](\[#8:28])-[#6:25](/[#6:27])-[#8:26]-2)-[#6:15](/[#6:19])-[#6:16](=[#8:17])-[#8:18]-1
  evidence: In vitro assay, Knock-out studies; doi:10.1111/j.1472-765X.2010.02973.x
Reaction 2: hydroxylation. C-12 hydroxylation of erythromycin D to form erythromycin C
  CCC1OC(=O)[C@H](C)[C@@H](OC2C[C@](C)(O)[C@H](O)[C@@H](C)O2)[C@@H](C)[C@H](OC2O[C@@H](C)C[C@@H](N(C)C)[C@@H]2O)[C@@](C)(O)C[C@H](C)C(=O)[C@H](C)[C@H](O)[C@@H]1C => CCC1OC(=O)[C@H](C)[C@@H](OC2C[C@](C)(O)[C@H](O)[C@@H](C)O2)[C@@H](C)[C@H](OC2O[C@@H](C)C[C@@H](N(C)C)[C@@H]2O)[C@@](C)(O)C[C@H](C)C(=O)[C@H](C)[C@H](O)[C@]1(C)O [intermediate]
  reaction SMARTS: [#6:1]-[#6:2]\[#6:3]1-[#8:18]-[#6:16](=[#8:17])-[#6:15](/[#6:19])-[#6:14](\[#8:20]/[#6:21]2-[#8:26]-[#6:25](\[#6:27])-[#6:24](/[#8:28])-[#6:23](-[#8:30])(\[#6:29])-[#6:22]-2)-[#6:13](/[#6:31])-[#6:12](\[#8:32]/[#6:33]2-[#8:38]-[#6:37](/[#6:39])-[#6:36]-[#6:35](/[#7:40](-[#6:42])-[#6:41])-[#6:34]-2\[#8:43])-[#6:11](-[#8:45])(\[#6:44])-[#6:10]-[#6:9](\[#6:46])-[#6:7](=[#8:8])-[#6:6](\[#6:47])-[#6:5](\[#8:48])-[#6:4]-1/[#6:49]>>[#6:1]-[#6:2]/[#6:3]1-[#6:4](-[#6:49])(\[#8])-[#6:5](/[#8:48])-[#6:6](\[#6:47])-[#6:7](=[#8:8])-[#6:9](/[#6:46])-[#6:10]-[#6:11](/[#6:44])(-[#8:45])-[#6:12](/[#8:32]\[#6:33]2-[#6:34](/[#8:43])-[#6:35](\[#7:40](-[#6:42])-[#6:41])-[#6:36]-[#6:37](\[#6:39])-[#8:38]-2)-[#6:13](\[#6:31])-[#6:14](\[#8:20]\[#6:21]2-[#6:22]-[#6:23](/[#6:29])(-[#8:30])-[#6:24](\[#8:28])-[#6:25](/[#6:27])-[#8:26]-2)-[#6:15](/[#6:19])-[#6:16](=[#8:17])-[#8:18]-1
  Rhea 32631, EC 1.14.13.154
  evidence: In vitro assay, Knock-out studies; doi:10.1111/j.1472-765X.2010.02973.x

References: doi:10.1021/bi00006a006, doi:10.1111/j.1472-765X.2010.02973.x

The enzyme is EryK, Cytochrome P450 (MITE MITE0000183; uniprot P48635, genpept CAM00054.1).